NAD(+) biosynthesis in Bradyrhizobium sp. (strain BTAi1 / ATCC BAA-1182)

Class: Cofactor biosynthesis

Sub-pathway: nicotinate D-ribonucleotide from nicotinate
Step 1 of 1: Nicotinate phosphoribosyltransferase, gene pncB (BBta_0308), UniProt A5E8V7, EC 6.3.4.21
  5-phospho-alpha-D-ribose 1-diphosphate + nicotinate + ATP + H2O = nicotinate beta-D-ribonucleotide + ADP + phosphate + diphosphate [RHEA:36163]
  Function: Catalyzes the synthesis of beta-nicotinate D-ribonucleotide from nicotinate and 5-phospho-D-ribose 1-phosphate at the expense of ATP.
  Evidence for the pathway: by sequence model

Sub-pathway: deamido-NAD(+) from nicotinate D-ribonucleotide
Step 1 of 1: Probable nicotinate-nucleotide adenylyltransferase, gene nadD (BBta_0418), UniProt A5E960, EC 2.7.7.18
  nicotinate beta-D-ribonucleotide + ATP + H(+) = deamido-NAD(+) + diphosphate [RHEA:22860]
  Function: Catalyzes the reversible adenylation of nicotinate mononucleotide (NaMN) to nicotinic acid adenine dinucleotide (NaAD).
  Evidence for the pathway: by sequence model
